Automatic matches of the figure's words to Homo sapiens gene names (unchecked): LPA, FAS, SCD, ACLY, CAT, HMGCR, MT-CO2, MT-CO1, C2
Automatic matches of the figure's words to Mus musculus gene names (unchecked): Tag, fa, Ps, Fas, Acly, Cat, Hmgcr, mt-Co2, mt-Co1, C2

Caption: Citrate produced through mitochondrial metabolism can enter the fatty acid synthesis pathway. For example, citrate can enter the mevalonate pathway to produce steroid hormones and cholesterol esters, or it can go on to produce phosphoinositides and lysophospholipids. Both of these are powerful examples of signalling molecules. Therefore, the reason behind the enhanced metabolic activity, which was recently observed in cancer stem cells, must be understood.
Paper: Bioactive lipids in cancer stem cells. Romana-Rea Begicevic, et al. World J Stem Cells. 2019 Sep 26;11(9):693-704. PMC6789187, F2
Pathway figure: Citrate produced through mitochondrial metabolism can enter the fatty acid synthesis pathway
